Type: protein
Organism: Homo sapiens

Curated causal relations that act on it:
- Elongator complex (complex: ELP1, ELP6, ELP2, ELP5, ELP4, ELP3) up-regulates the activity of [this protein] by binding.
  Evidence (PMID 15780940; in vitro): Our results raise the possibility that regulation of polarized exocytosis is an evolutionarily conserved function of the entire Elongator complex and that FD results from a dysregulation of neuronal exocytosis. Our results raise the possibility that regulation of polarized exocytosis is an evolutionarily conserved function of the entire Elongator complex and that FD results from a dysregulation of neuronal exocytosis. We show that elp1Δ suppression of sec2ts is not a result of reduced transcriptional elongation and that Elp1p physically associates with Sec2p. The Sec2p interaction domain of Elp1p is necessary for both Elp1p function and for the polarized localization of Sec2p. Mutations in human Elp1p (IKAP) are a known cause of familial dysautonomia (FD).

Regulated entity: RAB3IL1
Identifier: Q8TBN0
Protein name: Guanine nucleotide exchange factor for Rab-3A